TNK2 (Homo sapiens): relations recorded in PhosphoSitePlus

TNK2 controls phosphorylation of AKT1 [PMID 8978681, 9228007, 9445477, 9690513, 9722592, 10377409 and 1245 more]; AR [PMID 17045208, 17494760, 20383201, 20623637, 25950519, 28055971 and 2 more]; ATP5F1A [PMID 35895804]; CDKN1B [PMID 16195327, 17254966, 17254967, 17908796, 18454177, 19204084 and 7 more]; H4C1 [PMID 17360941, 18083107, 19764811, 20068231, 20164059, 20833797 and 16 more]; H4C11 [PMID 17360941, 18083107, 19764811, 20068231, 20164059, 20833797 and 16 more]; H4C12 [PMID 17360941, 18083107, 19764811, 20068231, 20164059, 20833797 and 16 more]; H4C13 [PMID 17360941, 18083107, 19764811, 20068231, 20164059, 20833797 and 16 more]; H4C14 [PMID 17360941, 18083107, 19764811, 20068231, 20164059, 20833797 and 16 more]; H4C15 [PMID 17360941, 18083107, 19764811, 20068231, 20164059, 20833797 and 16 more]; H4C16 [PMID 17360941, 18083107, 19764811, 20068231, 20164059, 20833797 and 16 more]; H4C2 [PMID 17360941, 18083107, 19764811, 20068231, 20164059, 20833797 and 16 more]; H4C3 [PMID 17360941, 18083107, 19764811, 20068231, 20164059, 20833797 and 16 more]; H4C4 [PMID 17360941, 18083107, 19764811, 20068231, 20164059, 20833797 and 16 more]; H4C5 [PMID 17360941, 18083107, 19764811, 20068231, 20164059, 20833797 and 16 more]; H4C6 [PMID 17360941, 18083107, 19764811, 20068231, 20164059, 20833797 and 16 more]; H4C8 [PMID 17360941, 18083107, 19764811, 20068231, 20164059, 20833797 and 16 more]; H4C9 [PMID 17360941, 18083107, 19764811, 20068231, 20164059, 20833797 and 16 more]; KDM3A [PMID 25148682]; WAS [PMID 10068673, 12235133, 12769846, 15592455, 16472662, 16493040 and 28 more]; WWOX [PMID 16288044, 24899407].
TNK2 has its phosphorylation controlled by BMX [PMID 12522270, 15951569, 16946300, 17016520, 17360941, 17389395 and 23 more]; MERTK [PMID 12522270, 15951569, 16946300, 17016520, 17360941, 17389395 and 23 more]; PDGFRB [PMID 20736484, 25257795]; SRC [PMID 12522270, 15951569, 16946300, 17016520, 17360941, 17389395 and 34 more].